Possible Homo sapiens genes, matched automatically to the figure's text: KEAP1, ATF4, EIF2A

Caption: The mechanism of UVA-modulated HO-1 regulation through the PERK and Nrf2 signal pathway. U: ubiquitination; P: phosphorylation; ROS: reactive oxygen species; ARE: antioxidant response elements; CARE: C/EBP-ATF regulatory element; HO-1: heme oxygenase-1; ER: endoplasmic reticulum; Maf: small Maf protein; Bach1: transcription repressor; Nrf2: nuclear factor 2-related erythroid factor-2; CBP: CREB-binding protein.
Paper: Heme Oxygenases: Cellular Multifunctional and Protective Molecules against UV-Induced Oxidative Stress. ShiDa Chen, et al. Oxid Med Cell Longev. 2019;2019:5416728. PMC6907065, F2
Pathway figure: The mechanism of UVA-modulated HO-1 regulation through the PERK and Nrf2 signal pathway
